# aminopeptidase S
EC 3.4.11.24
Class: Hydrolases > Acting on peptide bonds (peptidases) > Aminopeptidases
Also called: Mername-AA022 peptidase; SGAP; aminopeptidase (Streptomyces griseus); Streptomyces griseus aminopeptidase; S. griseus AP; double-zinc aminopeptidase

[Reaction]
- Release of an N-terminal amino acid with a preference for large hydrophobic amino-terminus residues

[Comment]
- Aminopeptidases are associated with many biological functions, including protein maturation, protein degradation, cell-cycle control and hormone-level regulation [3,4]. This enzyme contains two zinc molecules in its active site and is activated by Ca2+ [4]. In the presence of Ca2+, the best substrates are Leu-Phe, Leu-Ser, Leu-pNA (aminoacyl-p-nitroanilide), Phe-Phe-Phe and Phe-Phe [3]. Peptides with proline in the P1' position are not substrates [3]. Belongs in peptidase family M28.

[Orthologs]
- aminopeptidase S (K19702)

[History]
- EC 3.4.11.24 created 2008

[References]
- Spungin A and Blumberg S. Streptomyces griseus aminopeptidase is a calcium-activated zinc metalloprotein. Purification and properties of the enzyme. Eur J Biochem 183:471-7 (1989) PMID:2503378
- Ben-Meir D et al. Specificity of Streptomyces griseus aminopeptidase and modulation of activity by divalent metal ion binding and substitution. Eur J Biochem 212:107-12 (1993) PMID:8444149
- Arima J et al. Study on peptide hydrolysis by aminopeptidases from Streptomyces griseus, Streptomyces septatus and Aeromonas proteolytica. Appl Microbiol Biotechnol 70:541-7 (2006) PMID:16080009
- Fundoiano-Hershcovitz Y et al. Identification of the catalytic residues in the double-zinc aminopeptidase from Streptomyces griseus. FEBS Lett 571:192-6 (2004) PMID:15280041
- Gilboa R et al. Interactions of Streptomyces griseus aminopeptidase with a methionine product analogue: a structural study at 1.53 A resolution. Acta Crystallogr D Biol Crystallogr 56:551-8 (2000) PMID:10771423
